Candidate Homo sapiens genes, from OCR of the figure and alias matching: RASA1, PSPH, GAD1, WDTC1, GNAL, PHGDH, PRKG1, GNAS

Caption: Proposed model for metabolic pathways affected by GAPCp activity. Lack of GAPCp activity reduces the precursor for the , which provides Ser to specific nonphotosynthetic cells but also α-ketoglutarate required for ammonium assimilation through the Gln synthetase/Glu synthase (GS/GOGAT) pathway and/for anaplerotic reactions into the tricarboxylic acid (TCA) cycle. The reduced activity of the GS/GOGAT pathway would increase Gln and would divert l-Glu to the biosynthesis of , which could play a role in balancing carbon and nitrogen metabolism in gapcp1gapcp2 by contributing to the anaplerotic flux of Gln-derived carbon into the tricarboxylic acid cycle when is restricted. The reduced levels in plastids could be compensated in part by the transport of glycerate from the cytosol and subsequent conversion into by glycerate kinase (GK). The enzymes participating in each biosynthetic pathway are as follows: for the phosphorylated pathway (), 3-phosphoglycerate dehydrogenase (PGDH), 3-phospho-Ser aminotransferase (PSAT), and 3-phospho-Ser phosphatase (PSP); and for the ammonium assimilation pathway, GS/GOGAT. Other enzymes are as follows: PGAP, phosphoglycerate phosphatase; and PGK, phosphoglycerate kinase; p stands for plastidial. Metabolites are as follows: 1,3-bis-PGAP, 1,3-bis-phosphoglycerate; GAP, glyceraldehyde 3-phosphate; 3-PHP, 3-phosphohydroxypyruvate; and 3-PS, 3-phospho-Ser.
Paper: Plastidial Glycolytic Glyceraldehyde-3-Phosphate Dehydrogenase Is an Important Determinant in the Carbon and Nitrogen Metabolism of Heterotrophic Cells in Arabidopsis. Armand D. Anoman, et al. Plant Physiol. 2015 Nov;169(3):1619-1637. PMC4634057, F8
Pathway figure: Proposed model for metabolic pathways affected by GAPCp activity
